Possible Homo sapiens genes, matched automatically to the figure's text: IGFBP2, CD14, RYR3, GEM, TNFRSF12A, ARG2, RHOB, MT2A, FMO1

Caption: (A) The pathway analysis indicated that a large number of differentially expressed genes belong to canonical pathways such as IGF-1 signaling, steroidogenesis, chemokine signaling, prolactin signaling, cellular growth and proliferation, extracellular matrix modulation and apoptosis. The orange line represents score for the likelihood [-log (B-H p<0.05)] that genes belonging to a specific canonical pathway category affected at 3 h post PGF2α administration. The stacked bars indicate the percentage of genes distributed according to regulation, i.e., green (down), red (up) and open bars (no overlap with dataset) in each canonical pathway. (B) Network 0 vs. 3 h: Ingenuity Pathway Analysis of the differentially regulated genes 3 h post PGF2α administration shows a network of 21 focus molecules with a score of 48, with top biological functions of cell death, cellular growth and proliferation (immune cells), and cell-to-cell signaling. The network is displayed graphically as nodes (genes/gene products) and edges (biological relationship between nodes). The node color intensity indicates the fold change expression of genes; with red representing up-regulation, and green representing down-regulation of genes between 0 vs. 3 h post PGF2α administration. The fold change value for individual gene is indicated under each node. The shapes of nodes indicate the functional class of the gene product and the lines indicate the type of interaction.
Paper: Profiling of Luteal Transcriptome during Prostaglandin F2-Alpha Treatment in Buffalo Cows: Analysis of Signaling Pathways Associated with Luteolysis. Kunal B. Shah, et al. PLoS One. 2014;9(8):e104127. PMC4125180, Figure 3
Pathway figure: Profiling of Luteal Transcriptome during Prostaglandin F2-Alpha Treatment in Buffalo Cows: Analysis of Signaling Pathways Associated with Luteolysis
